Type: stimulus
Organism: Homo sapiens

Targets:
1. [this stimulus] up-regulates the activity of GRB2 (indirect). PMID 19282669
2. [this stimulus] down-regulates BAD (indirect). PMID 9346240

Regulator: Survival Factors
Identifier: SIGNOR-ST8